Left side:
- L-alanyl-5'-AMP [L-alanyl-AMP zwitterion]: CHEBI:144940; formula C13H19N6O8P, charge 0; SMILES C[C@H]([NH3+])C(=O)OP(=O)([O-])OC[C@H]1O[C@@H](n2cnc3c(N)ncnc32)[C@H](O)[C@@H]1O
- holo-[peptidyl-carrier protein]: GENERIC:11480; reactive part O-(pantetheine-4'-phosphoryl)-L-serine residue (CHEBI:64479)
Right side:
- L-alanyl-[peptidyl-carrier protein]: GENERIC:15938; reactive part O-[S-(L-alanyl)pantetheine-4'-phosphoryl]-L-serine residue (CHEBI:144958)
- AMP [adenosine 5'-monophosphate(2−)]: CHEBI:456215; formula C10H12N5O7P, charge -2; SMILES Nc1ncnc2c1ncn2[C@@H]1O[C@H](COP(=O)([O-])[O-])[C@@H](O)[C@H]1O
- H(+) [hydron]: CHEBI:15378; formula H, charge 1; SMILES [H+]
Reaction SMILES (left to right): C[C@H]([NH3+])C(=O)OP(=O)([O-])OC[C@H]1O[C@@H](N2C=NC3=C2N=CN=C3N)[C@H](O)[C@@H]1O.*N[C@@H](COP(=O)([O-])OCC(C)(C)[C@@H](O)C(=O)NCCC(=O)NCCS)C(*)=O>>*N[C@@H](COP(=O)([O-])OCC(C)(C)[C@@H](O)C(=O)NCCC(=O)NCCSC(=O)[C@H](C)[NH3+])C(*)=O.NC1=NC=NC2=C1N=CN2[C@@H]1O[C@H](COP(=O)([O-])[O-])[C@@H](O)[C@H]1O.[H+]
Status: approved, chemically balanced.

Literature: PMID:16251301, PMID:25814981

These participants make up RHEA:61808: L-alanyl-5'-AMP + holo-[peptidyl-carrier protein] = L-alanyl-[peptidyl-carrier protein] + AMP + H(+)
Cross-references: MetaCyc RXN-17191; MetaCyc RXN-18803; MetaCyc RXN-19478; MetaCyc RXN-21106; KEGG R12726
Comment: RHEA:61808 part of RHEA:61800
